Secretory pathway of Hh ( Hedgehog signaling pathway )

Organism: Drosophila melanogaster
Source: INOH (Pathway Commons 12) MI0026247

Evidence (PubMed): 16041759, 18239057, 12208857

Steps in order:

(1) Hedgehog cleavage and lipidation
Inputs: Hh {cleavage site at 257-258, fragment at 85-471}
Outputs: Hh-N {cholesterol modified at 257, fragment at 85-257} + Hh-C {fragment at 258-471}
Compartment: endoplasmic reticulum
Enzyme or catalyst: Hh {cleavage site at 257-258, fragment at 85-471}
Evidence (PubMed): 18239057, 12208857, 11731473, 11729305, 16596340, 18794343, 8824192, 7985023
Leads to: step 2

(2) Palmitoylation
Inputs: Hh-N {cholesterol modified at 257, fragment at 85-257}
Outputs: Hh-Np {palmitoylated at 85, cholesterol modified at 257, fragment at 85-257}
Compartment: endoplasmic reticulum
Enzyme or catalyst: Ski (rasp) [endoplasmic reticulum(membrane)]
Evidence (PubMed): 18239057, 11731473, 11729305, 16596340, 18794343, 11486055, 12208857
Leads to: step 3

(3) Translocation
Inputs: Hh-Np {palmitoylated at 85, cholesterol modified at 257, fragment at 85-257} [endoplasmic reticulum]
Outputs: Hh-Np {palmitoylated at 85, cholesterol modified at 257, fragment at 85-257} [extracellular]
Regulated by: Disp [plasma membrane (integral to plasma membrane)]
Evidence (PubMed): 18239057, 10619433, 11731473, 15205520, 16596340, 18794343, 16041759, 12208857

Members (3): disp, hh, rasp